Automatic matches of the figure's words to Homo sapiens gene names (unchecked): WNT5A, NFATC1, MYOG, CDK2, CCND1
Automatic matches of the figure's words to Mus musculus gene names (unchecked): Wnt5a, Nfatc1, Myog, Cdk2, Ccnd1

Caption: Model of the Action circSNX29 Competitively Sponging miR-744-Mediating Myoblasts Differentiation
Paper: Circular RNA SNX29 Sponges miR-744 to Regulate Proliferation and Differentiation of Myoblasts by Activating the Wnt5a/Ca2+ Signaling Pathway. Shujun Peng, et al. Mol Ther Nucleic Acids. 2019 Jun 7;16:481-493. PMC6495097, F8
Pathway figure: Model of the Action circSNX29 Competitively Sponging miR-744-Mediating Myoblasts Differentiation
